# Ceramide phosphoethanolamine (d16:1(4E))

SwissLipids class SLM:000399787.
Abbreviation: PE-Cer(d16:1(4E))
Synonyms: N-acylhexadecasphing-4-enine-1-phosphoethanolamine
Parent class: Ceramide phosphoethanolamine
Formula: C19H38N2O6PR
SMILES: CCCCCCCCCCC\C=C\[C@@H](O)[C@H](COP([O-])(=O)OCC[NH3+])NC([*])=O
ChEBI: CHEBI:82907
Lipid structures in the class: 85